Organism: Rhodococcus opacus B4
Source: RegPrecise 3
Regulator type: Transcription factor
Size: 1 genes in 1 operons
Method: comparative genomics reconstruction; positions are relative to the first gene's start codon

Regulated operons:
- pdxO. Site: ACTGGTCTGC-(13)-TGTGGATCTG-(4)-CCGAACCACA at -24 (score 11.1). Genes: pdxO (ROP_09560): Pyridoxamine 5'-phosphate oxidase-related, FMN-binding.

Regulon: PdxR2 regulon
Biological process: Pyridoxine/pyridoxal homeostasis
Effector: Pyridoxal-5-phosphate
Regulator family: GntR/MocR
Regulator locus tag: ROP_09570
Regulog: PdxR2 - Nocardiaceae
